Pathway figure: Metabolic heterogeneity protects metastatic mucosal melanomas cells from ferroptosis
Paper: Metabolic heterogeneity protects metastatic mucosal melanomas cells from ferroptosis. Weifan Lin, et al. Int J Mol Med. 2022 Oct;50(4):124. PMC9448297, F7

Caption: Metabolic heterogeneity protects metastatic mucosal melanomas from ferroptosis. COMM-AD cells asymmetrically divided into COMM-SUS cells and excreted lactate. COMM-SUS cells inhibited ferroptosis and reprogrammed metabolism by taking up more lactate to accumulate NADH and activate the PPP to increase NADPH levels. Increased NADH and NADPH accumulation improve the ability of COMM-SUS cells evade ferroptosis. COMM, Chinese oral mucosal melanoma; COMM-AD, cells with adhesive morphology; COMM-SUS, cells grown in suspension; MCT, monocarboxylate transporter; PPP, pentose phosphate pathway.
